ODF2
Type: protein
Organism: Homo sapiens
Identifier: Q5BJF6
Protein name: Outer dense fiber protein 2

Curated causal relations that act on it:
- CDK1 (Cyclin-dependent kinase 1) up-regulates the activity of ODF2 by phosphorylation at Ser820 (YSTFLTSsPIRSRSP).
  Evidence (PMID 19386263; Homo sapiens): Phosphorylation of hCenexin1 at S796 is critical for the hCenexin1-Plk1 interaction.Here we show that a splice variant of hODF2 called hCenexin1, but not hODF2 itself, efficiently localizes to somatic centrosomes via a variant-specific C-terminal extension and recruits Plk1 through a Cdc2-dependent phospho-S796 motif within the extension. This interaction and Plk1 activity were important for proper recruitment of pericentrin and gamma-tubulin, and, ultimately, for formation of normal bipolar spindles.
- MARK4 (MAP/microtubule affinity-regulating kinase 4) up-regulates the activity of ODF2 by phosphorylation.
  Evidence (PMID 23400999; Homo sapiens): Collectively, our data indicate that MARK4 interacts with ODF2 in vivo and phosphorylates ODF2 in vitro. Collectively, our data support the model that MARK4 promotes ciliogenesis by acting upstream of ODF2.
- SMURF1 (E3 ubiquitin-protein ligase SMURF1) acts, with unknown effect, on ODF2 by ubiquitination.
  Evidence (PMID 20804422; in vitro): Recombinant proteins were used to profile substrate ubiquitination by the Smurf1 ubiquitin ligase on a global scale using protein microarrays. T Proteins ubiquitinated on the protein microarray were confirmed as potential substrates of the Smurf1 activity using an off chip in vitro ubiquitination assay.